ABCD3 (ATP-binding cassette, sub-family D (ALD), member 3)
Signalling relations curated in SPIKE. Organism: Homo sapiens.

- Upstream: MYC activates (+) ABCD3 by transcription regulation. MYC putative target genes [Zeller 2006, PMID 17093053]
- Interacts with: ABCD1 (Y2H) [PMID 10551832, 17145710]; PHYH (Y2H) [PMID 17145710, 17353931]; PELO (Y2H) [PMID 17145710, 17353931]; PEX19 (IP) [PMID 10704444, 16189514]; ABCD3 (Y2H) [PMID 10551832]; ABCD3 (Y2H) [PMID 10551832]; MLF2 (Y2H) [PMID 17145710, 17353931]; UBR7 (IP) [PMID 16713569]; PTP4A3 (Y2H) [PMID 17145710, 17353931]; PGRMC1 (Y2H) [PMID 17145710, 17353931]; MEST (Y2H) [PMID 17145710, 17353931]; RAB5IF (Y2H) [PMID 17145710, 17353931]; BRF2 (Y2H) [PMID 17145710, 17353931]